PPARgamma activation leading to sarcomas in rats, mice, and hamsters
Adverse outcome pathway 163, AOP-Wiki. Short name: PPARgamma-related sarcomas

Abstract:
This putative adverse outcome pathway (AOP) outlines potential key events leading to a tumor outcome in standard carcinogenicity models. This information is based largely on modes of action described previously in cited literature sources and is intended as a resource template for AOP development and data organization. Presentation in this Wiki does not indicate EPA acceptance of a particular pathway for a given reference agent, only that the information has been proposed in some manner. In addition, this putative AOP relates to the model species indicated and does not directly address issues of human relevance.

Events in order:
1. Molecular initiating event: Activation of specific nuclear receptors, PPAR-gamma activation [molecular level]
2. Key event: Increased, adipogenesis [cellular level]
3. Key event: Increased, secretion of local growth factors [cellular level]
4. Key event: Increased, proliferation of mesenchymal cells [cellular level]
5. Key event: Increased, IGF-1 (mouse) [cellular level]
6. Key event: Increased, Firbrosarcoma [tissue level]
7. Key event: Increased, liposarcoma [tissue level]
8. Key event: Increased, hemagiosarcoma [tissue level]

Causal links:
- Increased, adipogenesis leads to Increased, secretion of local growth factors (adjacent, evidence high)
- Increased, secretion of local growth factors leads to Increased, proliferation of mesenchymal cells (adjacent, evidence high)
- Increased, secretion of local growth factors leads to Increased, IGF-1 (mouse) (adjacent, evidence high)
- Increased, proliferation of mesenchymal cells leads to Increased, Firbrosarcoma (adjacent, evidence high)
- Increased, proliferation of mesenchymal cells leads to Increased, liposarcoma (adjacent, evidence high)
- Increased, proliferation of mesenchymal cells leads to Increased, hemagiosarcoma (adjacent, evidence high)
- Activation of specific nuclear receptors, PPAR-gamma activation leads to Increased, adipogenesis (non-adjacent, evidence high)
- Activation of specific nuclear receptors, PPAR-gamma activation leads to Increased, secretion of local growth factors (non-adjacent, evidence moderate)

Prototypical stressors: Troglitazone (CAS 97322-87-7)

Taxa (evidence): Rattus rattus (high), mouse (moderate)

References:
1. Cohen, S. M. (2005). Effects of PPARgamma and combined agonists on the urinary tract of rats and other species. Toxicological sciences : an official journal of the Society of Toxicology 87(2), 322-7, 10.1093/toxsci/kfi266.
2. Hardisty, J. F., Elwell, M. R., Ernst, H., Greaves, P., Kolenda-Roberts, H., Malarkey, D. E., Mann, P. C., and Tellier, P. A. (2007). Histopathology of hemangiosarcomas in mice and hamsters and liposarcomas/fibrosarcomas in rats associated with PPAR agonists. Toxicologic pathology 35(7), 928-41, 10.1080/01926230701748156.
3. Kakiuchi-Kiyota, S., Arnold, L. L., Yokohira, M., Koza-Taylor, P., Suzuki, S., Varney, M., Pennington, K. L., and Cohen, S. M. (2011a). Evaluation of direct and indirect effects of the PPARgamma agonist troglitazone on mouse endothelial cell proliferation. Toxicologic pathology 39(7), 1032-45, 10.1177/0192623311422080.
4. Kakiuchi-Kiyota, S., Arnold, L. L., Yokohira, M., Suzuki, S., Pennington, K. L., and Cohen, S. M. (2011b). Evaluation of PPARgamma agonists on rodent endothelial cell proliferation. Toxicology 287(1-3), 91-8, 10.1016/j.tox.2011.05.019.
5. Long, G. G., Reynolds, V. L., Dochterman, L. W., and Ryan, T. E. (2009). Neoplastic and non-neoplastic changes in F-344 rats treated with Naveglitazar, a gamma-dominant PPAR alpha/gamma agonist. Toxicologic pathology 37(6), 741-53, 10.1177/0192623309343775.